MNXR164994: [histone H3]-lysine(36) N-dimethyltransferase

Reaction: a [histone H3]-L-lysine-36 + 2 S-adenosyl-L-methionine = a [histone H3] N6,N6-dimethyl-L-lysine-36 + 2 S-adenosyl-L-homocysteine + 2 H(+)
Mass and charge balanced.
EC numbers: 2.1.1.357 ([histone H3]-lysine(36) N-dimethyltransferase)

The same reaction in each source database:
- MetaCyc RXN-20652: 2 S-adenosyl-L-methionine + a [histone H3]-L-lysine-36 => 2 S-adenosyl-L-homocysteine + a [histone H3] N6,N6-dimethyl-L-lysine-36 + 2 H+
